One subsystem of Ankrah2021 - Genome scale metabolic model of Drosophila gut microbe Acetobacter pomorum (BioModels MODEL2002040003), a genome-scale metabolic model of Acetobacter pomorum: 14 reactions and 2 genes.

1. Phosphatidylserine syntase (n-C12:0), EC 2.7.8.8
   CDP-1,2-didodecanoylglycerol + L-Serine → CMP + H+ + phosphatidylserine (didodecanoyl, n-C12:0)  (cytoplasm)
   Genes: ApDm4_2534

2. Phosphatidylserine decarboxylase (n-C12:0), EC 4.1.1.65
   H+ + phosphatidylserine (didodecanoyl, n-C12:0) → CO2 + phosphatidylethanolamine (didodecanoyl, n-C12:0)  (cytoplasm)
   Genes: ApDm4_2533

3. Phosphatidylserine syntase (n-C14:0), EC 2.7.8.8
   CDP-1,2-ditetradecanoylglycerol + L-Serine → CMP + H+ + phosphatidylserine (ditetradecanoyl, n-C14:0)  (cytoplasm)
   Genes: ApDm4_2534

4. Phosphatidylserine decarboxylase (n-C14:0), EC 4.1.1.65
   H+ + phosphatidylserine (ditetradecanoyl, n-C14:0) → CO2 + phosphatidylethanolamine (ditetradecanoyl, n-C14:0)  (cytoplasm)
   Genes: ApDm4_2533

5. Phosphatidylserine syntase (n-C14:1), EC 2.7.8.8
   CDP-1,2-ditetradec-7-enoylglycerol + L-Serine → CMP + H+ + phosphatidylserine (ditetradec-7-enoyl, n-C14:1)  (cytoplasm)
   Genes: ApDm4_2534

6. Phosphatidylserine decarboxylase (n-C14:1), EC 4.1.1.65
   H+ + phosphatidylserine (ditetradec-7-enoyl, n-C14:1) → CO2 + phosphatidylethanolamine (ditetradec-7-enoyl, n-C14:1)  (cytoplasm)
   Genes: ApDm4_2533

7. Phosphatidylserine syntase (n-C16:0), EC 2.7.8.8
   CDP-1,2-dihexadecanoylglycerol + L-Serine → CMP + H+ + phosphatidylserine (dihexadecanoyl, n-C16:0)  (cytoplasm)
   Genes: ApDm4_2534

8. Phosphatidylserine decarboxylase (n-C16:0), EC 4.1.1.65
   H+ + phosphatidylserine (dihexadecanoyl, n-C16:0) → CO2 + phosphatidylethanolamine (dihexadecanoyl, n-C16:0)  (cytoplasm)
   Genes: ApDm4_2533

9. Phosphatidylserine syntase (n-C16:1), EC 2.7.8.8
   CDP-1,2-dihexadec-9-enoylglycerol + L-Serine → CMP + H+ + phosphatidylserine (dihexadec-9-enoyl, n-C16:1)  (cytoplasm)
   Genes: ApDm4_2534

10. Phosphatidylserine decarboxylase (n-C16:1), EC 4.1.1.65
   H+ + phosphatidylserine (dihexadec-9-enoyl, n-C16:1) → CO2 + phosphatidylethanolamine (dihexadec-9enoyl, n-C16:1)  (cytoplasm)
   Genes: ApDm4_2533

11. Phosphatidylserine syntase (n-C18:0), EC 2.7.8.8
   CDP-1,2-dioctadecanoylglycerol + L-Serine → CMP + H+ + phosphatidylserine (dioctadecanoyl, n-C18:0)  (cytoplasm)
   Genes: ApDm4_2534

12. Phosphatidylserine decarboxylase (n-C18:0), EC 4.1.1.65
   H+ + phosphatidylserine (dioctadecanoyl, n-C18:0) → CO2 + phosphatidylethanolamine (dioctadecanoyl, n-C18:0)  (cytoplasm)
   Genes: ApDm4_2533

13. Phosphatidylserine syntase (n-C18:1), EC 2.7.8.8
   CDP-1,2-dioctadec-11-enoylglycerol + L-Serine → CMP + H+ + phosphatidylserine (dioctadec-11-enoyl, n-C18:1)  (cytoplasm)
   Genes: ApDm4_2534

14. Phosphatidylserine decarboxylase (n-C18:1), EC 4.1.1.65
   H+ + phosphatidylserine (dioctadec-11-enoyl, n-C18:1) → CO2 + phosphatidylethanolamine (dioctadec-11-enoyl, n-C18:1)  (cytoplasm)
   Genes: ApDm4_2533

Genes: ApDm4_2534, ApDm4_2533

Subsystem: Phosphatidylethanolamine Biosynthesis